MNXR175127: xenobiotic-transporting ATPase

Reaction: H(+) (MNXM1) [side 1] + ADP (MNXM40333) [side 1] + geneticin (MNXM738020) [side 2] + phosphate (MNXM9) [side 1] = ATP (MNXM3) [side 1] + geneticin (MNXM738020) [side 1] + H2O (WATER) [side 1]
Mass and charge balanced. Transport between compartments.
Compounds:
- H(+) (MNXM1; mnx:PROTON), H, charge 1, SMILES [H+]
- ADP (MNXM40333; chebi:456216), C10H12N5O10P2, charge -3, SMILES NC1=NC=NC2=C1N=CN2[C@@H]1O[C@H](COP(=O)([O-])OP(=O)([O-])[O-])[C@@H](O)[C@H]1O
- geneticin (MNXM738020; chebi:195256), C20H44N4O10, charge 4, SMILES C[NH2+][C@@H]1[C@@H](O)[C@@H](O[C@@H]2[C@@H](O)[C@H](O[C@H]3O[C@H](C(C)O)[C@@H](O)[C@H](O)[C@H]3[NH3+])[C@@H]([NH3+])C[C@H]2[NH3+])OC[C@]1(C)O
- phosphate (MNXM9; chebi:43474), HO4P, charge -2, SMILES [H]OP(=O)([O-])[O-]
- ATP (MNXM3; chebi:30616), C10H12N5O13P3, charge -4, SMILES NC1=NC=NC2=C1N=CN2[C@@H]1O[C@H](COP(=O)([O-])OP(=O)([O-])OP(=O)([O-])[O-])[C@@H](O)[C@H]1O
- H2O (WATER; mnx:WATER), H2O, charge 0, SMILES [H]O[H]
EC numbers: 3.6.3.44 (Transferred entry: 7.6.2.2)

The same reaction in each source database:
- ModelSEED rxn18825 (xenobiotic-transporting ATPase; 3.6.3.44-RXN.ce.metaexp.CPD-14209_CPD-14209; ATP phosphohydrolase (steroid-exporting); ATP phosphohydrolase (xenobiotic-exporting); MDR protein; P-glycoprotein; PDR protein; multidrug-resistance protein; pleiotropic-drug-resistance protein; steroid-transporting ATPase): H2O [inside] + ATP [inside] + G418 [inside] = ADP [inside] + Phosphate [inside] + H+ [inside] + G418 [outside]
